Oligosaccharide biosynthetic process, ABO blood group A-like antigen 1 (Mouse)
Organism: Mus musculus
Type: Gene Ontology causal activity model
Sourced from: gomodel:R-HSA-9033807

Steps, upstream to downstream:
1. galactoside 2-alpha-L-fucosyltransferase activity, enabled by Fut2 [direct assay, mutant phenotype: PMID 11323419, PMID 24062455]
   occurs in: Golgi apparatus [PMID 30401457]
   part of: oligosaccharide biosynthetic process [PMID 11323419]
   is causally upstream of, positive effect (+) step 3 (transport)

2. galactoside 2-alpha-L-fucosyltransferase activity, enabled by Fut2b [direct assay: PMID 11323419]
   occurs in: Golgi apparatus
   part of: oligosaccharide biosynthetic process [PMID 11323419]
   is causally upstream of, positive effect (+) step 3 (transport)

3. transport
   ends in: extracellular region
   starts from: Golgi apparatus
   is causally upstream of, positive effect (+) step 4 (Abo glycoprotein-fucosylgalactoside alpha-N-acetylgalactosaminyltransferase activity)

4. glycoprotein-fucosylgalactoside alpha-N-acetylgalactosaminyltransferase activity, enabled by Abo [direct assay: PMID 11278752]
   occurs in: extracellular region [PMID 27871240]
   part of: oligosaccharide biosynthetic process [PMID 11278752]

Gene products: Abo, Fut2, Fut2b